L-arginine biosynthesis in Candida albicans (Yeast)

Class: Amino-acid biosynthesis

Sub-pathway: L-arginine from L-ornithine and carbamoyl phosphate
Step 3 of 3: Argininosuccinate lyase, gene ARG4, UniProt P43061, EC 4.3.2.1
  2-(N(omega)-L-arginino)succinate = fumarate + L-arginine [RHEA:24020]

Sub-pathway: N(2)-acetyl-L-ornithine from L-glutamate
Step 2 of 4: Protein ARG5,6, mitochondrial, gene ARG5,6, UniProt P78586, EC 1.2.1.38, 2.7.2.8
  N-acetyl-L-glutamate 5-semialdehyde + phosphate + NADP(+) = N-acetyl-L-glutamyl 5-phosphate + NADPH + H(+) [RHEA:21588]
  N-acetyl-L-glutamate + ATP = N-acetyl-L-glutamyl 5-phosphate + ADP [RHEA:14629]
  Location: Mitochondrion
Step 3 of 4: Protein ARG5,6, mitochondrial, gene ARG5,6, UniProt P78586, EC 1.2.1.38, 2.7.2.8
  N-acetyl-L-glutamate 5-semialdehyde + phosphate + NADP(+) = N-acetyl-L-glutamyl 5-phosphate + NADPH + H(+) [RHEA:21588]
  N-acetyl-L-glutamate + ATP = N-acetyl-L-glutamyl 5-phosphate + ADP [RHEA:14629]
  Location: Mitochondrion
